60S ribosomal complex (60S ribosomal complex [cytosol])
Signalling relations curated in SPIKE. Organism: Homo sapiens.
Generated from Reactome _60S_ribosomal_complex__cytosol_1

Complex with members: RPL38, RPL37A, RPL27, RPL18A, RPL35, RPL36, RPL34, RPL26, RPL39, RPL13, RPL36A, RPL7, RPL12, RPL3, RPL10A, RPL21, RPL31, RPL13A, RPL19, RPL30, RPL35A, RPL29, RPL26L1, RPL7A, RPL9, RPLP0, RPL27A, RPL8, RPL3L, RPL37, RPLP1, RPL11, RPL4, RPL22, RPL18, RPL23A, RPL28, RPL5, RPL32, RPL6, RPLP2, RPL17, RPL10, RPL14, RPL15, UBA52, RPL41, RPL24, RPL23